LSO1 (SGD:S000028523)
Organism: Saccharomyces cerevisiae S288C
Type: Gene Ontology causal activity model

Annotated activities:
- LSO1 acts in intracellular iron ion homeostasis [mutant phenotype: PMID 26450372]
- LSO1 has no recorded molecular function [no data found: GO_REF:0000015]
Other statements:
- LSO1 (located in cytoplasm) [direct assay: PMID 26450372]
- LSO1 (located in nucleus) [direct assay: PMID 26450372]